RALBP1 (ralA binding protein 1)
Signalling relations curated in SPIKE. Organism: Homo sapiens.

Upstream: RALA activates (+) RALBP1 by physical interaction [Jullien-Flores 1995, PMID 7673236]
Upstream: RALB activates (+) RALBP1 by physical interaction [Mott 2010, PMID 21686269]
Downstream: RALBP1 inhibits (-) CDC42 by physical interaction [Mott 2010, PMID 21686269]
Downstream: RALBP1 inhibits (-) RAC1 by physical interaction [Mott 2010, PMID 21686269]
Interacts with: AP2M1 (IP) [PMID 10910768, 16713569]; TAX1BP1 (IP) [PMID 17703191]; HOOK2 (IP) [PMID 16189514]; RALB (IP) [PMID 16189514]; PRKCA [PMID 16087181]; CCL20 (IP) [PMID 17703191]; UBC (IP) [PMID 17703191]; RAC1 (IP) [PMID 16189514]; FHL2 (IP) [PMID 16713569]